Pathway figure: Mechanism for the DOR-Cys27 variant-induced alteration in APP processing
Paper: Cysteine 27 Variant of the δ-Opioid Receptor Affects Amyloid Precursor Protein Processing through Altered Endocytic Trafficking  . Timo Sarajärvi, et al. Mol Cell Biol. 2011 Jun;31(11):2326-2340. PMC3133236, Fig. 11

Caption: Potential mechanism for the δOR-Cys27 variant-induced alteration in APP processing. APP can be processed via the nonamyloidogenic (I) or the amyloidogenic (II) pathway. γ-Secretase-induced intramembranous cleavage in the juxtanuclear late endosome/lysosome (LEL) compartment (III) is preceded by ectodomain shedding by α-secretase at the cell surface (I) or by β-secretase in the endosomal compartment (II). Agonist-mediated activation of δOR (IV) has previously been shown to enhance the amyloidogenic route by coendocytic targeting of β- and γ-secretases (), leading to the increased production of Aβ. Expression of the δOR-Cys27 variant (V), which displays enhanced constitutive internalization (), inhibits the trafficking of APP CTFs to LEL and causes APP C83 accumulation in the dispersed MVB-like compartments (VI). The changed processing and targeting phenotype of APP in δOR-Cys27-expressing cells is identical to those caused by PKC inhibition or ectopic alkalization (), thus suggesting similar or common underlying molecular mechanisms. A long-term treatment with δOR-specific antagonists/inverse agonists (VII) or with a c-Src tyrosine kinase inhibitor (VIII) suppresses the accumulation of δOR-Cys27 variant-induced APP C83. This indicates that the constitutive agonist-independent internalization and/or related signaling of δOR-Cys27 results in the altered trafficking and processing of APP. In contrast, the δOR-Phe27 variant, which harbors a higher intrinsic stability at the cell surface (IX) (), does not induce a similar process. EE, early endosomes.
